Spermidine biosynthesis in Helicobacter pylori (strain P12)

Class: Amine and polyamine biosynthesis

Sub-pathway: spermidine from putrescine
Step 1 of 1: Polyamine aminopropyltransferase, gene speE (HPP12_0839), UniProt B6JM63, EC 2.5.1.16
  S-adenosyl 3-(methylsulfanyl)propylamine + putrescine = S-methyl-5'-thioadenosine + spermidine + H(+) [RHEA:12721]
  Location: Cytoplasm
  Evidence for the pathway: by sequence model
